Mir10a: innate immunity interactions
Curated in InnateDB. Organism: Mus musculus.

- Il12b interacts with Mir10a (transcriptional regulation; Mir10a rna, Il12b rna). enzymatic study, PMID 22068236